Organism: Mus musculus

Ligands in cell-cell communication lists:
- Npy (Pro-neuropeptide Y): listed by Baccin 2020, Cain 2020, CellChatDB v2, CellTalkDB, ConnectomeDB2025, LIANA mouse consensus, NeuronChatDB, NicheNet v1, OmniPath ligrecextra, Skelly 2018, Yuzwa 2016; NPY signalling; secreted signaling; KEGG: mmu04080; Neuropeptide; inferred from the human pair; stimulation; secreted ligand; curators' verdict: not expressed; PMID 9001438, 15966750, 35165283, 7559383, 12007534, 9549761, 16189514, 23597562, 35507650
- Pyy (Peptide YY): listed by Baccin 2020, Cain 2020, CellChatDB v2, CellTalkDB, ConnectomeDB2025, LIANA mouse consensus, NicheNet v1, Skelly 2018, Yuzwa 2016; NPY signalling; secreted signaling; KEGG: mmu04080; inferred from the human pair; secreted ligand; curators' verdict: not expressed; PMID 9549761, 12665544
- Ppy (Pancreatic polypeptide prohormone): listed by Cain 2020, CellChatDB v2, ConnectomeDB2025, LIANA mouse consensus, NicheNet v1, OmniPath ligrecextra, Skelly 2018; NPY signalling; secreted signaling; KEGG: mmu04080; inferred from the human pair; PMID 15966750
- Agt (Angiotensinogen): listed by NicheNet v1; predicted
- Anxa1 (Annexin A1): listed by NicheNet v1; predicted
- Apln (Apelin): listed by NicheNet v1; predicted
- App (Amyloid-beta precursor protein): listed by NicheNet v1; predicted
- C3 (Complement C3): listed by NicheNet v1; predicted
- Ccl19 (C-C motif chemokine 19): listed by NicheNet v1; predicted
- Ccl20 (C-C motif chemokine 20): listed by NicheNet v1; predicted
- Ccl21a (C-C motif chemokine 21a): listed by NicheNet v1; predicted
- Ccl25 (C-C motif chemokine 25): listed by NicheNet v1; predicted
- Ccl28 (C-C motif chemokine 28): listed by NicheNet v1; predicted
- Ccl5 (C-C motif chemokine 5): listed by NicheNet v1; predicted
- Cort (Cortistatin): listed by NicheNet v1; predicted
- Cxcl1 (Growth-regulated alpha protein): listed by NicheNet v1; predicted
- Cxcl10 (C-X-C motif chemokine 10): listed by NicheNet v1; predicted
- Cxcl11 (C-X-C motif chemokine 11): listed by NicheNet v1; predicted
- Cxcl12 (Stromal cell-derived factor 1): listed by NicheNet v1; predicted
- Cxcl13 (C-X-C motif chemokine 13): listed by NicheNet v1; predicted
- Cxcl16 (C-X-C motif chemokine 16): listed by NicheNet v1; predicted
- Cxcl2 (C-X-C motif chemokine 2): listed by NicheNet v1; predicted
- Cxcl5 (C-X-C motif chemokine 5): listed by NicheNet v1; predicted
- Cxcl9 (C-X-C motif chemokine 9): listed by NicheNet v1; predicted
- Gal (Galanin peptides): listed by NicheNet v1; predicted
- Gm13306: listed by NicheNet v1; predicted
- H3BK86: listed by OmniPath ligrecextra; stimulation; PMID 12665544, 9549761
- Hc: listed by NicheNet v1; predicted
- Hebp1 (Heme-binding protein 1): listed by NicheNet v1; predicted
- Insl5 (Insulin-like peptide INSL5): listed by NicheNet v1; predicted
- Kng1 (Kininogen-1): listed by NicheNet v1; predicted
- Nms (Neuromedin-S): listed by NicheNet v1; predicted
- Nmu (Neuromedin-U): listed by NicheNet v1; predicted
- Npb (Neuropeptide B): listed by NicheNet v1; predicted
- Npw: listed by NicheNet v1; predicted
- Pdyn (Proenkephalin-B): listed by NicheNet v1; predicted
- Penk (Proenkephalin-A): listed by NicheNet v1; predicted
- Pf4 (Platelet factor 4): listed by NicheNet v1; predicted
- Pmch (Pro-MCH): listed by NicheNet v1; predicted
- Pnoc (Prepronociceptin): listed by NicheNet v1; predicted
- Pomc (Pro-opiomelanocortin): listed by NicheNet v1; predicted
- Ppbp: listed by NicheNet v1; predicted
- Rln3 (Relaxin-3): listed by NicheNet v1; predicted
- Saa1 (Serum amyloid A-1 protein): listed by NicheNet v1; predicted
- Sst (Somatostatin): listed by NicheNet v1; predicted

Receptor: Npy1r
Protein name: Neuropeptide Y receptor type 1